A KEGG ortholog group

Pathways:
- Secondary bile acid biosynthesis (map00121)

Name of this ortholog: bile acid 7beta-dehydratase
KEGG ortholog K15874
Symbol: baiI

References:
- Ridlon JM et al. Isolation and characterization of a bile acid inducible 7alpha-dehydroxylating operon in Clostridium hylemonae TN271. Anaerobe 16:137-46 (2010) doi:10.1016/j.anaerobe.2009.05.004
